Pathway: L-arginine biosynthesis
Organism: Rhodopseudomonas palustris (strain BisB5)

Class: Amino-acid biosynthesis

Sub-pathway: L-arginine from L-ornithine and carbamoyl phosphate
Step 2 of 3: Argininosuccinate synthase, gene argG (RPD_0713), UniProt Q13D88, EC 6.3.4.5
  L-citrulline + L-aspartate + ATP = 2-(N(omega)-L-arginino)succinate + AMP + diphosphate + H(+) [RHEA:10932]
  Location: Cytoplasm
  Evidence for the pathway: by sequence model
Step 3 of 3: Argininosuccinate lyase, gene argH (RPD_0936), UniProt Q13CL5, EC 4.3.2.1
  2-(N(omega)-L-arginino)succinate = fumarate + L-arginine [RHEA:24020]
  Location: Cytoplasm
  Evidence for the pathway: by sequence model

Sub-pathway: N(2)-acetyl-L-ornithine from L-glutamate
Step 2 of 4: Acetylglutamate kinase, gene argB (RPD_0072), UniProt Q13F27, EC 2.7.2.8
  N-acetyl-L-glutamate + ATP = N-acetyl-L-glutamyl 5-phosphate + ADP [RHEA:14629]
  Location: Cytoplasm
  Evidence for the pathway: by sequence model
